Organism: Saccharomyces cerevisiae S288C

Components:
ORC2 (Origin recognition complex subunit 2, UniProt P32833)
ORC6 (Origin recognition complex subunit 6, UniProt P38826)
ORC5 (Origin recognition complex subunit 5, UniProt P50874)
ORC1 (Origin recognition complex subunit 1, UniProt P54784)
ORC3 (Origin recognition complex subunit 3, UniProt P54790)
ORC4 (Origin recognition complex subunit 4, UniProt P54791)

Evidence: biological system reconstruction evidence based on inference from background scientific knowledge used in manual assertion (ECO:0005547)

Complex: Nuclear origin recognition complex
Complex Portal accession: CPX-768
Also called: ORC1-6 complex

Protein complex that binds to origin DNA in an ATP-dependent manner and recruits other essential proteins, such as the initiation factors CDC6 (P09119), Cdt1 (P47112), and the presumptive DNA helicase complex MCM (CPX-2944), to the autonomously replicating sequence (ARS) to form a pre-replicative complex before the initiation of DNA replication that occurs in S phase.

Gene Ontology: DNA replication initiation (GO:0006270); nuclear origin of replication recognition complex (GO:0005664); nucleus (GO:0005634); DNA replication origin binding (GO:0003688); ATPase activity (GO:0016887); ATP binding (GO:0005524)